tryptophan C-mannosyltransferase
EC 2.4.1.401
Class: Transferases > Glycosyltransferases > Hexosyltransferases
Systematic name: dolichyl beta-D-mannosyl-phosphate:L-tryptophyl-[protein] 2-C-D-mannosyltransferase (configuration-inverting)
Also called: Dpy-19; dumpy-19; DPY19L1; DPY19L3

Reaction
- dolichyl beta-D-mannosyl phosphate + L-tryptophyl-[protein] = dolichyl phosphate + 2-C-(alpha-D-mannosyl)-L-tryptophyl-[protein]

Reactions in KEGG
- Dolichyl phosphate D-mannose + Peptide tryptophan <=> Dolichyl phosphate + 2-C-(Alpha-D-mannosyl)-L-tryptophyl-[protein] (R13679)

Substrates
- dolichyl beta-D-mannosyl phosphate; L-tryptophyl-[protein]

Products
- dolichyl phosphate; 2-C-(alpha-D-mannosyl)-L-tryptophyl-[protein]

Comment
- This enzyme transfers a mannose to the first tryptophan in a WxxW or WxxC consensus sequon of acceptor proteins and is related to the oligosaccharyltransferase family involved in protein N-glycosylation, which utilizes a dolichol diphosphate-linked oligosaccharide as the donor (EC 2.4.99.18, dolichyl-diphosphooligosaccharide---protein glycotransferase). Enzymes from Caenorhabditis elegans and mammals have been characterized.

Orthologs
- tryptophan C-mannosyltransferase (DPY19L, DPY-19, K24553): human DPY19L3, DPY19L1, DPY19L2, DPY19L4

History
- EC 2.4.1.401 created 2026

References
- Buettner FF et al. C. elegans DPY-19 is a C-mannosyltransferase glycosylating thrombospondin repeats. Mol Cell 50:295-302 (2013) PMID:23562325
- Shcherbakova A et al. Distinct C-mannosylation of netrin receptor thrombospondin type 1 repeats by mammalian DPY19L1 and DPY19L3. Proc Natl Acad Sci U S A 114:2574-2579 (2017) PMID:28202721
- Bloch JS et al. Structure, sequon recognition and mechanism of tryptophan C-mannosyltransferase. Nat Chem Biol 19:575-584 (2023) PMID:36604564
